Reaction: all-trans-retinyl hexadecanoate (MNXM1137721) [side 1] = all-trans-retinyl hexadecanoate (MNXM1137721) [side 2]
Mass and charge balanced. Transport between compartments.
Compounds:
- all-trans-retinyl hexadecanoate (MNXM1137721; chebi:17616), C36H60O2, charge 0, SMILES CCCCCCCCCCCCCCCC(=O)OC/C=C(C)/C=C/C=C(C)/C=C/C1=C(C)CCCC1(C)C

The same reaction in each source database:
- BiGG: Retinyl Palmitate [model boundary] = Retinyl Palmitate [extracellular]

Names: EX M02837

Source identifiers: BiGG EX_M02837_e
MetaNetX MNXR156628
